Relations of Homo sapiens ADGRL1-AS1 in Comparative Toxicogenomics Database, through Pathway Commons

ADGRL1-AS1 is affected by bisphenol A [PMID 33670352].